Anxa2 (annexin A2)
Rattus norvegicus, PhosphoSitePlus regulatory sites

Protein type: Calcium-binding; Lipid-binding; Motility/polarity/chemotaxis
UniProt: Q07936

Modified sites with a known effect (2):
- Y24 phosphorylation: HSTPPSAyGSVKPYT | function: ubiquitination; intracellular localization | protein binding: ACTB (induced) | note: nuclear pool of pTyr23AnxA2 is diminished and replaced by a cortical pool after H2O2 treatment, nuclear pTyr23AnxA2 is found in PML bodies | PMID 26644180
- S26 phosphorylation: TPPSAYGsVKPYTNF | process: translation, inhibited | PMID 34346292
